A compound

Properties:
Formula: C16H24N5O7PS(C5H8O6PR)n(C5H8O6PR)n

Reactions:
tRNA containing 6-isopentenyladenosine + Sulfur donor + 2 S-Adenosyl-L-methionine <=> this compound + S-Adenosyl-L-homocysteine + L-Methionine + 5'-Deoxyadenosine (R10645, EC 2.8.4.3)
2-Thio-N6-dimethylallyladenine in tRNA + S-Adenosyl-L-methionine <=> this compound + S-Adenosyl-L-homocysteine (R10647, EC 2.8.4.3)
this compound + Reduced acceptor + Oxygen <=> N6-[(2E)-4-Hydroxy-3-methylbut-2-en-1-yl]-2-(methylsulfanyl)adenine in tRNA + Acceptor + H2O (R12676, EC 1.14.99.69)

Name of this compound: 2-Methylthio-N6-dimethylallyladenine in tRNA
KEGG compound C20753
Also called: 2-Methylthio-N6-isopentenyladenine in tRNA; 2-(Methylsulfanyl)-N6-dimethylallyladenine in tRNA; N6-(3-Methylbut-2-en-1-yl)-2-(methylsulfanyl)adenine in tRNA; 2-(Methylsulfanyl)-N6-prenyladenine in tRNA; ms2i6A in tRNA

Comment:
Generic compound in reaction hierarchy

Cross-references:
PubChem: 254741221
